MNXR121710: Delta(24)-sterol reductase

Reaction: cycloartenol + H(+) + NADPH = NADP(+) + cycloartanol
Mass and charge balanced.
Compounds:
- cycloartenol (MNXM1364405; chebi:17030), C30H50O, charge 0, SMILES CC(C)=CCC[C@@H](C)[C@H]1CC[C@@]2(C)[C@@H]3CC[C@H]4C(C)(C)[C@@H](O)CC[C@@]45C[C@@]35CC[C@]12C
- H(+) (MNXM1; mnx:PROTON), H, charge 1, SMILES [H+]
- NADPH (MNXM738702; chebi:57783), C21H26N7O17P3, charge -4, SMILES NC(=O)C1=CN([C@@H]2O[C@H](COP(=O)([O-])OP(=O)([O-])OC[C@H]3O[C@@H](N4C=NC5=C4N=CN=C5N)[C@H](OP(=O)([O-])[O-])[C@@H]3O)[C@@H](O)[C@H]2O)C=CC1
- NADP(+) (MNXM5; chebi:58349), C21H25N7O17P3, charge -3, SMILES NC(=O)C1=CC=C[N+]([C@@H]2O[C@H](COP(=O)([O-])OP(=O)([O-])OC[C@H]3O[C@@H](N4C=NC5=C4N=CN=C5N)[C@H](OP(=O)([O-])[O-])[C@@H]3O)[C@@H](O)[C@H]2O)=C1
- cycloartanol (MNXM9915; metacycM:CPD-4181), C30H52O, charge 0, SMILES CC(C)CCC[C@@H](C)[C@H]1CC[C@@]2(C)[C@@H]3CC[C@H]4C(C)(C)[C@@H](O)CC[C@@]45C[C@@]35CC[C@]12C
EC numbers: 1.3.1.72 (Delta(24)-sterol reductase)

The same reaction in each source database:
- MetaCyc RXN-4282: cycloartanol + NADP+ <= cycloartenol + NADPH + H+
- ModelSEED rxn45437: NADP + 24(25)-dihydrocycloartenol = NADPH + H+ + Cycloartenol
